Causal activity model. Organism: Mus musculus.

1. activity of Bcl2l13 [mutant phenotype: PMID 39580803]
   is causally upstream of or within mitophagy [mutant phenotype: PMID 39580803]
2. activity of Bcl2l13 [mutant phenotype: PMID 39580803]
   is causally upstream of or within step 3 (left ventricular cardiac muscle tissue morphogenesis) [mutant phenotype: PMID 39580803]
3. left ventricular cardiac muscle tissue morphogenesis
   part of: response to hydrostatic pressure [PMID 39580803]
4. activity of Bcl2l13 [mutant phenotype: PMID 39580803]
   is causally upstream of or within mitochondrial fission [mutant phenotype: PMID 39580803]
5. activity of Bcl2l13 [mutant phenotype: PMID 39580803]
   is causally upstream of or within step 6 (ATP biosynthetic process) [mutant phenotype: PMID 39580803]
6. ATP biosynthetic process
   occurs in: heart [PMID 39580803]
7. activity of Prkaa2 [mutant phenotype: PMID 39580803]
   is causally upstream of or within step 8 (peptidyl-serine phosphorylation) [mutant phenotype: PMID 39580803]
8. peptidyl-serine phosphorylation
   input: Bcl2l13 [PMID 39580803]

Gene products: Bcl2l13, Prkaa2

Model: Bcl2l13, Prkaa2 mouse PMID:39580803